7,8-dihydroneopterin triphosphate biosynthesis in Rickettsia prowazekii (strain Madrid E)

Class: Cofactor biosynthesis

Sub-pathway: 7,8-dihydroneopterin triphosphate from GTP
Step 1 of 1: GTP cyclohydrolase 1, gene folE (RP383), UniProt Q9ZDE8, EC 3.5.4.16
  GTP + H2O = 7,8-dihydroneopterin 3'-triphosphate + formate + H(+) [RHEA:17473]
